# Combination of insulin analog and GLP-1 receptor agonist
KEGG drug group DG03229

[Class]
Antidiabetic agent
DG01636  Insulin preparation

[Members]
D11034  Insulin glargine and lixisenatide  <JP/US>
D11567  Insulin degludec and liraglutide  <JP/US>
